Organism: Saccharomyces cerevisiae (strain AWRI1631) (Baker's yeast)

Sub-pathway: D-ribulose 5-phosphate from D-glucose 6-phosphate (oxidative stage)
Step 2 of 3: 6-phosphogluconolactonase 3, gene SOL3, UniProt B5VK90, EC 3.1.1.31
  6-phospho-D-glucono-1,5-lactone + H2O = 6-phospho-D-gluconate + H(+) [RHEA:12556]
  Location: Cytoplasm. Nucleus

Pathway: pentose phosphate pathway (carbohydrate degradation) in Saccharomyces cerevisiae (strain AWRI1631) (Baker's yeast).
